MSLN: pathway-derived functional interactions
Reactome functional interaction network. Organism: Homo sapiens.

- MSLN acts on and is acted on by [activation, catalysis, same complex, shared input] FAM20C.
- MSLN is acted on by [activation] FAM20A.
- MSLN is acted on by [catalysis] GPLD1.